Organism: Homo sapiens
Source: GPCRdb, subfamily

Members (3):
- ADGRA1, ADGRA2, ADGRA3

Category: ADGRA